Compound: Polyvinyl pyrrolidone
KEGG compound C19509
Also called: Povidone

Properties:
- Formula: (C6H9NO)n

Comment:
- Same as: D02295

Cross-references:
- CAS: 9003-39-8
- PubChem: 124490181
- ChEBI: 53248
